Organism: Homo sapiens

Receptors in cell-cell communication lists:
- ERBB4 (Receptor tyrosine-protein kinase erbB-4): listed by Baccin 2019 (via LIANA), CellCall (via LIANA), CellChatDB (via LIANA), CellChatDB v2, CellPhoneDB (via LIANA), CellPhoneDB v5, CellTalkDB, ConnectomeDB2025, EMBRACE (via LIANA), Guide to Pharmacology (via LIANA), ICELLNET (via LIANA), ICELLNET v2, LRdb, NicheNet v1, NicheNet v2, OmniPath ligrecextra, Pavlicev 2017, Qiao 2014, Ramilowski 2015, Raredon 2019, connectomeDB2020, iTALK; EGF signalling; secreted signaling; KEGG: hsa04012; Signaling by Epidermal growth factor; ligand-receptor; Growth factor: EGFR family; secreted ligand; literature supported; stimulation; growth factor; EGF; PMID 12621152, 1840698, 9135143, 10209155, 23331499
- EGFR (Epidermal growth factor receptor): listed by Baccin 2019 (via LIANA), CellCall (via LIANA), CellChatDB (via LIANA), CellChatDB v2, CellPhoneDB v5, CellTalkDB, ConnectomeDB2025, EMBRACE (via LIANA), Guide to Pharmacology (via LIANA), ICELLNET (via LIANA), ICELLNET v2, LRdb, NicheNet v1, NicheNet v2, OmniPath ligrecextra, Pavlicev 2017, Qiao 2014, Ramilowski 2015, Raredon 2019, connectomeDB2020, iTALK; EGF signalling; secreted signaling; KEGG: hsa04012; Signaling by Epidermal growth factor; ligand-receptor; Growth factor: EGFR family; secreted ligand; literature supported; stimulation; growth factor; EGF; PMID 12725245, 12097488, 12621152, 11228164, 9135143, 19531065, 30071291, 28988771, 28943431, 14967450, 19373441, 10209155, 22529914, 23331499, 29274275, 23888518, 27642633
- CD44 (CD44 antigen): listed by Baccin 2019 (via LIANA), CellPhoneDB (via LIANA), CellTalkDB, Cellinker (via LIANA), ConnectomeDB2025, EMBRACE (via LIANA), LIANA consensus, LRdb, NicheNet v1, NicheNet v2, OmniPath ligrecextra, Qiao 2014, Ramilowski 2015, connectomeDB2020, iTALK; secreted ligand; literature supported; predicted; growth factor; PMID 7532176, 33961781
- ERBB2 (Receptor tyrosine-protein kinase erbB-2): listed by Baccin 2019 (via LIANA), CellPhoneDB v5, CellTalkDB, ConnectomeDB2025, EMBRACE (via LIANA), ICELLNET v2, LRdb, NicheNet v1, NicheNet v2, OmniPath ligrecextra, Ramilowski 2015, connectomeDB2020, iTALK; Signaling by Epidermal growth factor; ligand-receptor; Growth factor: EGFR family; secreted ligand; literature supported; predicted; growth factor; PMID 12621152, 12958167
- CD9 (CD9 antigen): listed by CellTalkDB, Cellinker (via LIANA), ConnectomeDB2025, EMBRACE (via LIANA), LIANA consensus, LRdb, NicheNet v2, OmniPath ligrecextra, Ramilowski 2015, connectomeDB2020, iTALK; secreted ligand; literature supported; growth factor; PMID 11735113, 8194524, 1939101, 11846885
- CD82 (CD82 antigen): listed by CellTalkDB, Cellinker (via LIANA), EMBRACE (via LIANA), LIANA consensus, LRdb, NicheNet v2, OmniPath ligrecextra, Ramilowski 2015, connectomeDB2020, iTALK; secreted ligand; literature supported; growth factor; PMID 10749879
- PRLR (Prolactin receptor): listed by CellTalkDB, LIANA consensus, LRdb, NicheNet v1, OmniPath ligrecextra, Ramilowski 2015, iTALK; putative; predicted; growth factor; PMID 32196115
- EGFR+ERBB2: listed by CellChatDB (via LIANA), CellChatDB v2, Cellinker (via LIANA), LIANA consensus, OmniPath ligrecextra; EGF signalling; secreted signaling; KEGG: hsa04012; PMID 12725245
- ERBB2+ERBB4: listed by CellChatDB (via LIANA), CellChatDB v2, Cellinker (via LIANA), LIANA consensus, OmniPath ligrecextra; EGF signalling; secreted signaling; KEGG: hsa04012; PMID 12958167, 1840698, 9135143
- ERBB3 (Receptor tyrosine-protein kinase erbB-3): listed by ConnectomeDB2025, NicheNet v1; predicted; PMID 8626392
- MOG (Myelin-oligodendrocyte glycoprotein): listed by Cellinker (via LIANA), NicheNet v2
- CD6 (T-cell differentiation antigen CD6): listed by NicheNet v2

Ligand: HBEGF
Protein name: Proheparin-binding EGF-like growth factor